irosustat
Homo sapiens, Comparative Toxicogenomics Database, MeSH C520511

Irosustat results in decreased activity of protein:
- STS (PMID 12711022)

Interactions in context:
- irosustat binds to and results in decreased activity of CA2 protein (PMID 14623540)
- irosustat inhibits the reaction [Estrogens, Conjugated (USP) inhibits the reaction [Tetradecanoylphorbol Acetate results in increased expression of CCL2 mRNA]] (PMID 31217279)
- irosustat inhibits the reaction [Estrogens, Conjugated (USP) inhibits the reaction [Tetradecanoylphorbol Acetate results in increased expression of CXCL8 mRNA]] (PMID 31217279)
- irosustat inhibits the reaction [Estrogens, Conjugated (USP) inhibits the reaction [Tetradecanoylphorbol Acetate results in increased expression of TNF mRNA]] (PMID 31217279)

Effects on cell and tissue processes:
- irosustat inhibits the reaction [Lipopolysaccharides promotes the reaction [[Estrogens, Conjugated (USP) results in increased abundance of Estradiol] which results in increased estradiol secretion]], in Hepatocytes, Cells, Cultured (PMID 31217279)
- irosustat inhibits the reaction [Lipopolysaccharides promotes the reaction [Estrogens, Conjugated (USP) results in increased estradiol secretion]], in Hepatocytes, Cells, Cultured (PMID 31217279)
- irosustat inhibits the reaction [Tetradecanoylphorbol Acetate promotes the reaction [[Estrogens, Conjugated (USP) results in increased abundance of Estrone] which results in increased estradiol secretion]], in Hep G2 Cells (PMID 31217279)
- irosustat inhibits the reaction [Tetradecanoylphorbol Acetate promotes the reaction [Estrogens, Conjugated (USP) results in increased estradiol secretion]], in Hep G2 Cells (PMID 31217279)
- irosustat inhibits the reaction [Lipopolysaccharides promotes the reaction [[Estrogens, Conjugated (USP) results in increased abundance of Estrone] which results in increased estrone secretion]], in Hepatocytes, Cells, Cultured (PMID 31217279)
- irosustat inhibits the reaction [Lipopolysaccharides promotes the reaction [Estrogens, Conjugated (USP) results in increased estrone secretion]], in Hepatocytes, Cells, Cultured (PMID 31217279)
- irosustat inhibits the reaction [Tetradecanoylphorbol Acetate promotes the reaction [[Estrogens, Conjugated (USP) results in increased abundance of Estrone] which results in increased estrone secretion]], in Hep G2 Cells (PMID 31217279)
- irosustat inhibits the reaction [Tetradecanoylphorbol Acetate promotes the reaction [Estrogens, Conjugated (USP) results in increased estrone secretion]], in Hep G2 Cells (PMID 31217279)
- irosustat inhibits the reaction [bisphenol A analog results in increased negative regulation of cell population proliferation], in Placenta, Trophoblasts, Cell Line, Tumor (PMID 35041905)
